S-adenosyl-L-methionine biosynthesis in Anaeromyxobacter sp. (strain K)

Class: Amino-acid biosynthesis

Sub-pathway: S-adenosyl-L-methionine from L-methionine
Step 1 of 1: S-adenosylmethionine synthase, gene metK (AnaeK_0161), UniProt B4ULF7, EC 2.5.1.6
  L-methionine + ATP + H2O = S-adenosyl-L-methionine + phosphate + diphosphate [RHEA:21080]
  Cofactors: Mg(2+), K(+)
  Location: Cytoplasm
  Evidence for the pathway: by sequence model
